MNXR122655: reaction in the MetaNetX namespace

Reaction: trichloroethene (MNXM1198) + O2 (MNXM735438) = H(+) (MNXM1) + trichloroacetate (MNXM3108)
Mass and charge balanced.
Compounds:
- trichloroethene (MNXM1198; chebi:16602), C2HCl3, charge 0, SMILES ClC=C(Cl)Cl
- O2 (MNXM735438; chebi:15379), O2, charge 0, SMILES O=O
- H(+) (MNXM1; mnx:PROTON), H, charge 1, SMILES [H+]
- trichloroacetate (MNXM3108; chebi:27455), C2Cl3O2, charge -1, SMILES O=C([O-])C(Cl)(Cl)Cl

The same reaction in each source database:
- MetaCyc RXN-9149: trichloroethene + dioxygen => 2,2,2-trichloroacetate + H+
- ModelSEED rxn47103: O2 + TCE = H+ + Trichloroacetate
